Protein: Echs1 (enoyl Coenzyme A hydratase, short chain, 1, mitochondrial)
Species: Mus musculus
Database: PhosphoSitePlus regulatory sites
Protein type: Amino Acid Metabolism - lysine degradation; Amino Acid Metabolism - tryptophan; Amino Acid Metabolism - valine, leucine and isoleucine degradation; Carbohydrate Metabolism - butanoate; Carbohydrate Metabolism - propanoate; EC 4.2.1.17; Lipid Metabolism - fatty acid; Lipid Metabolism - fatty acid elongation in mitochondria; Lyase; Mitochondrial; Other Amino Acids Metabolism - beta-alanine; Secondary Metabolites Metabolism - limonene and pinene degradation
UniProt: Q8BH95

Modified sites with a known effect (1):
- K101 acetylation: FAAGADIkEMQNRTF | domain ECH_1 | function: protein degradation; ubiquitination; intracellular localization; enzymatic activity, inhibited | process: carcinogenesis, induced; signaling pathway regulation | note: activates mTOR signaling | PMID 28878358
